CASK (calcium/calmodulin-dependent serine protein kinase (MAGUK family))
Signalling relations curated in SPIKE. Organism: Homo sapiens.

- Interacts with: SDC1 [PMID 9660868]; SDC2 (Y2H) [PMID 9660868]; RPH3A (Y2H) [PMID 11377421]; CNTNAP4 (IP) [PMID 12093160]; LIN7A (IP) [PMID 16688213]; CNTNAP2 (IP) [PMID 12093160]; ID1 [PMID 15694377]; EPS8 (IP) [PMID 16688213]; EPB41 [PMID 9660868]; TBR1 (Y2H) [PMID 11377421]; PRNP [PMID 18482256]; ARHGEF7 [PMID 15975580]; PRKD2 (Y2H) [PMID 15231748]; TSPYL2 (IP) [PMID 16713569]; F11R [PMID 11120739]; GAPDH (IP) [PMID 16713569]